ModelSEED biochemistry: compounds

311C90 (cpd04455): formula C16H22N3O2, charge 1, mass 288.0; SMILES C[NH+](C)CCc1c[nH]c2ccc(C[C@H]3COC(=O)N3)cc12; InChIKey ULSDMUVEXKOYBU-ZDUSSCGKSA-O; synonyms Zolmitriptan; KEGG C07218
Zolpidem (cpd04456): formula C19H21N3O, charge 0, mass 307.0; SMILES Cc1ccc(-c2nc3ccc(C)cn3c2CC(=O)N(C)C)cc1; InChIKey ZAFYATHCZYHLPB-UHFFFAOYSA-N; KEGG C07219
Mexiletine (cpd04457): formula C11H18NO, charge 1, mass 180.0; SMILES Cc1cccc(C)c1OCC(C)[NH3+]; InChIKey VLPIATFUUWWMKC-UHFFFAOYSA-O; KEGG C07220
Mezlin (cpd04458): formula C21H24N5O8S2, charge -1, mass 538.0; SMILES CC1(C)S[C@@H]2[C@H](NC(=O)[C@H](NC(=O)N3CCN(S(C)(=O)=O)C3=O)c3ccccc3)C(=O)N2[C@H]1C(=O)[O-]; InChIKey YPBATNHYBCGSSN-VWPFQQQWSA-M; synonyms Mezlocillin; mezlocillin; KEGG C07221; MetaCyc CPD-21142
Mibefradil (cpd04459): formula C29H39FN3O3, charge 1, mass 496.0; SMILES COCC(=O)O[C@]1(CC[NH+](C)CCCc2nc3ccccc3[nH]2)CCc2cc(F)ccc2[C@@H]1C(C)C; InChIKey HBNPJJILLOYFJU-VMPREFPWSA-O; KEGG C07222
Milrinone (cpd04460): formula C12H8N3O, charge -1, mass 211.0; SMILES Cc1[n-]c(=O)c(C#N)cc1-c1ccncc1; InChIKey PZQLJSXMNYUAPE-UHFFFAOYSA-M; KEGG C07224
LY 139481 (cpd04462): formula C28H28NO4S, charge 1, mass 473.0; SMILES O=C(c1ccc(OCC[NH+]2CCCCC2)cc1)c1c(-c2ccc(O)cc2)sc2cc(O)ccc12; InChIKey GZUITABIAKMVPG-UHFFFAOYSA-O; synonyms (2-(4-Hydroxyphenyl)-6-hydroxybenzo(b)thien-3-yl)(4-(2-(1- piperidinyl)ethoxy)phenyl)methanone; Raloxifene; keoxifene; methanone, (6-hydroxy-2-(4-hydroxyphenyl)benzo(b)thien-3-yl)(4- (2-(1-piperidinyl)ethoxy)phenyl)-; raloxifene; KEGG C07228; MetaCyc CPD-4523
Molindone (cpd04463): formula C16H24N2O2, charge 0, mass 276.0; SMILES CCc1c(C)[nH]c2c1C(=O)C(CN1CCOCC1)CC2; InChIKey KLPWJLBORRMFGK-UHFFFAOYSA-N; KEGG C07230
Latamoxef (cpd04464): formula C20H18N6O9S, charge -2, mass 518.0; SMILES CO[C@@]1(NC(=O)C(C(=O)[O-])c2ccc(O)cc2)C(=O)N2C(C(=O)[O-])=C(CSc3nnnn3C)CO[C@@H]21; InChIKey JWCSIUVGFCSJCK-CAVRMKNVSA-L; synonyms Moxalactam; KEGG C07231
Rifabutin (cpd04465): formula C46H62N4O11, charge 0, mass 846.0; SMILES CO[C@H]1/C=C/O[C@@]2(C)Oc3c(C)c(O)c4c([O-])c(c5c(c4c3C2=O)=NC2(CCN(CC(C)C)CC2)[NH+]=5)NC(=O)/C(C)=C\C=C\[C@H](C)[C@H](O)[C@@H](C)[C@@H](O)[C@@H](C)[C@H](OC(C)=O)[C@@H]1C; InChIKey AZFBLLCNOQPJGJ-VXTBVIBXSA-N; KEGG C07235
Rimantadine (cpd04466): formula C12H22N, charge 1, mass 180.0; SMILES CC([NH3+])C12CC3CC(CC(C3)C1)C2; InChIKey UBCHPRBFMUDMNC-UHFFFAOYSA-O; KEGG C07236
Ritodrine (cpd04467): formula C17H22NO3, charge 1, mass 288.0; SMILES C[C@H]([NH2+]CCc1ccc(O)cc1)[C@H](O)c1ccc(O)cc1; InChIKey IOVGROKTTNBUGK-SJCJKPOMSA-O; KEGG C07239
Ritonavir (cpd04468): formula C37H48N6O5S2, charge 0, mass 720.0; SMILES CC(C)c1nc(CN(C)C(=O)N[C@H](C(=O)N[C@@H](Cc2ccccc2)C[C@H](O)[C@H](Cc2ccccc2)NC(=O)OCc2cncs2)C(C)C)cs1; InChIKey NCDNCNXCDXHOMX-XGKFQTDJSA-N; KEGG C07240; MetaCyc CPD-20506
Salmeterol (cpd04469): formula C25H38NO4, charge 1, mass 416.0; SMILES OCc1cc(C(O)C[NH2+]CCCCCCOCCCCc2ccccc2)ccc1O; InChIKey GIIZNNXWQWCKIB-UHFFFAOYSA-O; KEGG C07241; MetaCyc CPD-23557
Selegiline (cpd04470): formula C13H18N, charge 1, mass 188.0; SMILES C#CC[NH+](C)[C@H](C)Cc1ccccc1; InChIKey MEZLKOACVSPNER-GFCCVEGCSA-O; synonyms (-)-selegiline; L-deprenalin; L-deprenyl; N-methyl-N-(1-methyl-2-phenylethyl)prop-2-yn-1-amine; KEGG C07245; MetaCyc CPD-23662
Sertraline (cpd04471): formula C17H18Cl2N, charge 1, mass 306.0; SMILES C[NH2+][C@H]1CC[C@@H](c2ccc(Cl)c(Cl)c2)c2ccccc21; InChIKey VGKDLMBJGBXTGI-SJCJKPOMSA-O; KEGG C07246
Sibutramine (cpd04472): formula C17H27ClN, charge 1, mass 280.0; SMILES CC(C)CC([NH+](C)C)C1(c2ccc(Cl)cc2)CCC1; InChIKey UNAANXDKBXWMLN-UHFFFAOYSA-O; KEGG C07247
Nafcillin (cpd04473): formula C21H21N2O5S, charge -1, mass 413.0; SMILES CCOc1ccc2ccccc2c1C(=O)N[C@@H]1C(=O)N2[C@@H]1SC(C)(C)[C@@H]2C(=O)[O-]; InChIKey GPXLMGHLHQJAGZ-JTDSTZFVSA-M; KEGG C07250; MetaCyc CPD-21283
Nalbuphine (cpd04474): formula C21H28NO4, charge 1, mass 357.0; SMILES Oc1ccc2c3c1O[C@H]1[C@@H](O)CC[C@@]4(O)[C@@H](C2)[NH+](CC2CCC2)CC[C@]314; InChIKey NETZHAKZCGBWSS-CEDHKZHLSA-O; KEGG C07251
Naloxone (cpd04475): formula C19H22NO4, charge 1, mass 327.0; SMILES C=CC[NH+]1CC[C@]23c4c5ccc(O)c4O[C@H]2C(=O)CC[C@@]3(O)[C@H]1C5; InChIKey UZHSEJADLWPNLE-GRGSLBFTSA-O; synonyms Narcan; KEGG C07252; MetaCyc CPD-22085
Naltrexone (cpd04476): formula C20H24NO4, charge 1, mass 341.0; SMILES O=C1CC[C@@]2(O)[C@H]3Cc4ccc(O)c5c4[C@@]2(CC[NH+]3CC2CC2)[C@H]1O5; InChIKey DQCKKXVULJGBQN-XFWGSAIBSA-O; synonyms ReVia; Vivitrol; KEGG C07253; MetaCyc CPD-22084
Nandrolone (cpd04477): formula C18H26O2, charge 0, mass 274.0; SMILES C[C@]12CC[C@H]3[C@@H](CCC4=CC(=O)CC[C@@H]43)[C@@H]1CC[C@@H]2O; InChIKey NPAGDVCDWIYMMC-IZPLOLCNSA-N; synonyms (17beta)-17-hydroxyestr-4-en-3-one; 17beta-hydroxy-19-nor-4-androsten-3-one; 17beta-hydroxy-4-estren-3-one; 17beta-hydroxyestr-4-en-3-one; 19-Norandrostenolone; 19-Nortestosterone; 19-nortestosterone; 4-estren-17beta-ol-3-one; KEGG C07254; MetaCyc CPD-23348; ChEBI 7466; reaction: NADPH + H+ + Nandrolone <=> NADP + 17beta-hydroxy-5beta-estran-3-one (rxn52401)
Nedocromil (cpd04478): formula C19H15NO7, charge -2, mass 369.0; SMILES CCCc1c2oc(C(=O)[O-])cc(=O)c2cc2c(=O)cc(C(=O)[O-])n(CC)c12; InChIKey RQTOOFIXOKYGAN-UHFFFAOYSA-L; KEGG C07255; MetaCyc CPD-24883
Nefazodone (cpd04479): formula C25H33ClN5O2, charge 1, mass 469.0; SMILES CCc1nn(CCC[NH+]2CCN(c3cccc(Cl)c3)CC2)c(=O)n1CCOc1ccccc1; InChIKey VRBKIVRKKCLPHA-UHFFFAOYSA-O; KEGG C07256
Nelfinavir (cpd04480): formula C32H46N3O4S, charge 1, mass 567.0; SMILES Cc1c(O)cccc1C(=O)N[C@@H](CSc1ccccc1)[C@H](O)C[NH+]1C[C@H]2CCCC[C@H]2C[C@H]1C(=O)NC(C)(C)C; InChIKey QAGYKUNXZHXKMR-HKWSIXNMSA-O; KEGG C07257
Neostigmine (cpd04481): formula C12H19N2O2, charge 1, mass 223.0; SMILES CN(C)C(=O)Oc1cccc([N+](C)(C)C)c1; InChIKey ALWKGYPQUAPLQC-UHFFFAOYSA-N; KEGG C07258
Sildenafil (cpd04482): formula C22H30N6O4S, charge 0, mass 474.0; SMILES CCCc1nn(C)c2c(=O)[nH]c(-c3cc(S(=O)(=O)N4CCN(C)CC4)ccc3OCC)nc12; InChIKey BNRNXUUZRGQAQC-UHFFFAOYSA-N; KEGG C07259
Simethicone (cpd04483): formula C8H24O2Si3, charge 0, mass 236.0; SMILES C[Si](C)(C)O[Si](C)(C)O[Si](C)(C)C; InChIKey CXQXSVUQTKDNFP-UHFFFAOYSA-N; synonyms Octamethyltrisiloxane; KEGG C07261
Nevirapine (cpd04484): formula C15H14N4O, charge 0, mass 266.0; SMILES Cc1ccnc2c1NC(=O)c1cccnc1N2C1CC1; InChIKey NQDJXKOVJZTUJA-UHFFFAOYSA-N; KEGG C07263
Nicardipine (cpd04485): formula C26H30N3O6, charge 1, mass 480.0; SMILES COC(=O)C1=C(C)N=C(C)C(C(=O)OCC[NH+](C)Cc2ccccc2)C1c1cccc([N+](=O)[O-])c1; InChIKey UXVSDVSUISWXKD-UHFFFAOYSA-O; KEGG C07264
Nifedipine (cpd04486): formula C17H18N2O6, charge 0, mass 346.0; SMILES COC(=O)C1=C(C)N=C(C)C(C(=O)OC)C1c1ccccc1[N+](=O)[O-]; InChIKey OSUCQKNXQBPLDG-UHFFFAOYSA-N; KEGG C07266; MetaCyc CPD-20503; BiGG nifedipine
Nimodipine (cpd04487): formula C21H26N2O7, charge 0, mass 418.0; SMILES COCCOC(=O)C1=C(C)N=C(C)C(C(=O)OC(C)C)C1c1cccc([N+](=O)[O-])c1; InChIKey SVMHYHIZWOJKDL-UHFFFAOYSA-N; KEGG C07267
Nitroprusside (cpd04488): formula C5FeN6O, charge -2, mass 216.0; SMILES N#[C][Fe-2]([C]#N)([C]#N)([C]#N)([C]#N)[N]=O; InChIKey PEYRVJJXURMMNJ-UHFFFAOYSA-N; synonyms Pentacyanidonitrosylferrate(2-); KEGG C07269
Nizatidine (cpd04489): formula C12H22N5O2S2, charge 1, mass 331.0; SMILES CN/C(=C\[N+](=O)[O-])NCCSCc1csc(C[NH+](C)C)n1; InChIKey SGXXNSQHWDMGGP-IZZDOVSWSA-O; KEGG C07270
Maleimide (cpd04491): formula C4H3NO2, charge 0, mass 97.0; SMILES O=C1C=CC(=O)N1; InChIKey PEEHTFAAVSWFBL-UHFFFAOYSA-N; synonyms 1H-pyrrole-2,5-dione; 2,5-Pyrroledione; 2,5-pyrroledione; Maleic imide; KEGG C07272; MetaCyc MALEIMIDE; ChEBI 16072; reaction: H+ + Maleamate => H2O + Maleimide (rxn04032)
Butanimide (cpd04492): formula C4H5NO2, charge 0, mass 99.0; SMILES Oc1ccc(O)[nH]1; InChIKey RDUFWJSALXDELV-UHFFFAOYSA-N; synonyms 2,5-Diketopyrrolidine; 2,5-Pyrrolidinedione; Succinimide; succimide; KEGG C07273; MetaCyc SUCCIMIDE
Nortriptyline (cpd04493): formula C19H22N, charge 1, mass 264.0; SMILES C[NH2+]CCC=C1c2ccccc2CCc2ccccc21; InChIKey PHVGLTMQBUFIQQ-UHFFFAOYSA-O; KEGG C07274
Glutarimide (cpd04494): formula C5H7NO2, charge 0, mass 113.0; SMILES O=C1CCCC(=O)N1; InChIKey KNCYXPMJDCCGSJ-UHFFFAOYSA-N; synonyms 2,6-Diketopiperidine; Piperidine-2,6-dione; KEGG C07275; MetaCyc GLUTARIMIDE
2-Aminoethylarsonate (cpd04498): formula C2H8AsNO3, charge 0, mass 169.0; SMILES [NH3+]CC[As](=O)([O-])O; InChIKey BWJNQNUSFBJWOA-UHFFFAOYSA-N; synonyms 2-Aminoethylarsonic acid; KEGG C07279
Rhodanine (cpd04499): formula C3H3NOS2, charge 0, mass 133.0; SMILES Oc1csc(=S)[nH]1; InChIKey FCLPKVGYPVJJJH-UHFFFAOYSA-N; synonyms 2-Thioxo-4-thiazolidinone; KEGG C07280
Arabino-galactose (cpd04500): formula C11H20O10, charge 0, mass 312.0; SMILES OC[C@H]1OC(O)[C@H](O)[C@@H](O[C@H]2OC[C@H](O)[C@H](O)[C@H]2O)[C@H]1O; InChIKey CKIPPJHUIHDREQ-TUJAQXOJSA-N; KEGG C07285
Sulcatol (cpd04502): formula C8H16O, charge 0, mass 128.0; SMILES CC(C)=CCCC(C)O; InChIKey OHEFFKYYKJVVOX-UHFFFAOYSA-N; synonyms 6-Methyl-5-hepten-2-ol; 6-Methylhept-5-en-2-ol; 6-methyl-5-hepten-2-ol; 6-methylhept-5-en-2-ol; KEGG C07288; MetaCyc CPD-8169; ChEBI 15833; reaction: NAD + Sulcatol <=> NADH + H+ + Sulcatone (rxn03948)
4,8,12-Trimethyltridecanoyl-CoA (cpd04507): formula C37H62N7O17P3S, charge -4, mass 1002.0; SMILES CC(C)CCCC(C)CCCC(C)CCC(=O)SCCNC(=O)CCNC(=O)[C@H](O)C(C)(C)COP(=O)([O-])OP(=O)([O-])OC[C@H]1O[C@@H](n2cnc3c(N)ncnc32)[C@H](O)[C@@H]1OP(=O)([O-])[O-]; InChIKey ZYUOZFCHODHLHG-LEJRVOBCSA-J; synonyms 3'-phosphonatoadenosine 5'-{3-[(3R)-3-hydroxy-2,2-dimethyl-4-oxo-4-{[3-oxo-3-({2-[(4,8,12-trimethyltridecanoyl)sulfanyl]ethyl}amino)propyl]amino}butyl] diphosphate}; 4,8,12-trimethyltridecanoyl-CoA tetraanion; 4,8,12-trimethyltridecanoyl-coenzyme A(4-); [5-[(6-amino-9H-purin-9-yl)]-4-hydroxy-2-[[hydroxy-[hydroxy-[3- hydroxy-2,2-dimethyl-3-[2-[2-(4,8,12- trimethyltridecanoylsulfanyl)ethylcarbamoyl]ethylcarbamoyl] propoxy]-phosphinoyl]oxy-phosphinoyl]oxymethyl]tetrahydrofuran- 3-yl]oxyphosphonic acid; KEGG C07296; MetaCyc 4812-TRIMETHYLTRIDECANOYL-COA; ChEBI 57351; reaction: Propionyl-CoA + 4,8,12-Trimethyltridecanoyl-CoA <=> CoA + 3-Oxopristanoyl-CoA (rxn03636)
3-Oxopristanoyl-CoA (cpd04508): formula C40H66N7O18P3S, charge -4, mass 1058.0; SMILES CC(C)CCCC(C)CCCC(C)CCC(=O)C(C)C(=O)SCCNC(=O)CCNC(=O)[C@H](O)C(C)(C)COP(=O)([O-])OP(=O)([O-])OC[C@H]1O[C@@H](n2cnc3c(N)ncnc32)[C@H](O)[C@@H]1OP(=O)([O-])[O-]; InChIKey NQFYRDGBRBDQQG-SVFBWJQPSA-J; synonyms 3'-phosphonatoadenosine 5'-{3-[(3R)-3-hydroxy-2,2-dimethyl-4-oxo-4-{[3-oxo-3-({2-[(2,6,10,14-tetramethyl-3-oxopentadecanoyl)sulfanyl]ethyl}amino)propyl]amino}butyl] diphosphate}; [5-[(6-amino-9H-purin-9-yl)]-4-hydroxy-2-[[hydroxy-[hydroxy-[3- hydroxy-2,2-dimethyl-3-[2-[2-(2,6,10,14-tetramethyl-3-oxo- pentadecanoyl)sulfanylethylcarbamoyl]ethylcarbamoyl]propoxy]- phosphinoyl]oxy-phosphinoyl]oxymethyl]tetrahydrofuran-3-yl] oxyphosphonic acid; KEGG C07297; MetaCyc 3-OXOPRISTANOYL-COA; ChEBI 57291; reaction: Propionyl-CoA + 4,8,12-Trimethyltridecanoyl-CoA <=> CoA + 3-Oxopristanoyl-CoA (rxn03636)
(R)-Mandelamide (cpd04509): formula C8H9NO2, charge 0, mass 151.0; SMILES NC(=O)[C@H](O)c1ccccc1; InChIKey MAGPZHKLEZXLNU-SSDOTTSWSA-N; synonyms (2R)-2-hydroxy-2-phenylacetamide; KEGG C07301; MetaCyc R-MANDELAMIDE; ChEBI 17352; reaction: H2O + (R)-Mandelamide => NH3 + (R)-Mandelate (rxn04033)
3-Hydroxy-3-(3-hydroxy-4-methoxyphenyl)propionyl-CoA (cpd04510): formula C31H42N7O20P3S, charge -4, mass 958.0; SMILES COc1ccc(C(O)CC(=O)SCCNC(=O)CCNC(=O)[C@H](O)C(C)(C)COP(=O)([O-])OP(=O)([O-])OC[C@H]2O[C@@H](n3cnc4c(N)ncnc43)[C@H](O)[C@@H]2OP(=O)([O-])[O-])cc1O; InChIKey QSLKARMQBYYEDQ-SOHGBHMBSA-J; KEGG C07302
Octreotide (cpd04513): formula C49H68N10O10S2, charge 2, mass 1020.0; SMILES CC(O)C(CO)NC(=O)C1CSSCC(NC(=O)C([NH3+])Cc2ccccc2)C(=O)NC(Cc2ccccc2)C(=O)NC(Cc2c[nH]c3ccccc23)C(=O)NC(CCCC[NH3+])C(=O)NC(C(C)O)C(=O)N1; InChIKey DEQANNDTNATYII-UHFFFAOYSA-P; synonyms D-Phenylalanyl-L-cysteinyl-L-phenylalanyl-D-tryptophyl-L-lysyl-L- threonyl-N-((1R,2R)-2-hydroxy-1-(hydroxymethyl)propyl)-L- cysteinamide cyclic (2->7)-disulfide; KEGG C07306